succinylglutamate desuccinylase
EC 3.5.1.96
Class: Hydrolases > Acting on carbon-nitrogen bonds, other than peptide bonds > In linear amides
Systematic name: N-succinyl-L-glutamate amidohydrolase
Also called: N2-succinylglutamate desuccinylase; SGDS; AstE

## Reaction
N-succinyl-L-glutamate + H2O = succinate + L-glutamate

## Reactions in KEGG
N-Succinyl-L-glutamate + H2O <=> L-Glutamate + Succinate (R00411)

## Substrates
N-succinyl-L-glutamate; H2O

## Products
succinate; L-glutamate

## Pathways
Arginine and proline metabolism (map00330)
Metabolic pathways (map01100)

## Comment
Requires Co2+ for maximal activity [1]. N2-Acetylglutamate is not a substrate. This is the final enzyme in the arginine succinyltransferase (AST) pathway for the catabolism of arginine [1]. This pathway converts the carbon skeleton of arginine into glutamate, with the concomitant production of ammonia and conversion of succinyl-CoA into succinate and CoA. The five enzymes involved in this pathway are EC 2.3.1.109 (arginine N-succinyltransferase), EC 3.5.3.23 (N-succinylarginine dihydrolase), EC 2.6.1.11 (acetylornithine transaminase), EC 1.2.1.71 (succinylglutamate-semialdehyde dehydrogenase) and EC 3.5.1.96 (succinylglutamate desuccinylase).

## Orthologs
succinylglutamate desuccinylase (astE, K05526): E. coli astE

## History
EC 3.5.1.96 created 2006

## References
Vander Wauven C and Stalon V. Occurrence of succinyl derivatives in the catabolism of arginine in Pseudomonas cepacia. J Bacteriol 164:882-6 (1985) PMID:2865249
Cunin R et al. Biosynthesis and metabolism of arginine in bacteria. Microbiol Rev 50:314-52 (1986) PMID:3534538
Biosynthesis and metabolism of arginine in bacteria. Microbiol Rev 51:178 (1987) PMID:16350242
Itoh Y. Cloning and characterization of the aru genes encoding enzymes of the catabolic arginine succinyltransferase pathway in Pseudomonas aeruginosa. J Bacteriol 179:7280-90 (1997) PMID:9393691
Schneider BL et al. Arginine catabolism and the arginine succinyltransferase pathway in Escherichia coli. J Bacteriol 180:4278-86 (1998) PMID:9696779
